Chlamydia and Lipids Engage a Common Signaling Pathway that Promotes Atherogenesis
Chlamydia and Lipids Engage a Common Signaling Pathway that Promotes Atherogenesis. Shuang Chen, et al. J Am Coll Cardiol. 2018 Apr 10;71(14):1553-1570. PMC6042865, Central Illustration

TLR4/MyD88 expression by both stromal and hematopoietic cells plays an important role in diet-induced as well as CP infection-mediated acceleration of atherosclerosis in Apoe−/− mice.
